Reaction: quinoline-3,4-diol 2,4-dioxygenase (carbon monoxide-forming)
KEGG reaction R04915

Equation
Quinoline-3,4-diol + Oxygen <=> Formylanthranilate + CO

Compounds
Oxygen (C00007, O2)
CO (C00237, CO)
Formylanthranilate (C05653, C8H7NO3)
Quinoline-3,4-diol (C06330, C9H7NO2)

Substrate-product pairs
Formylanthranilate / Quinoline-3,4-diol (RC01238)

Enzymes
1.14.1.1 Transferred to (EC 1.13.11.47)
